# ZNF140
Organism: Homo sapiens
Identifier: P52738
Protein name: Zinc finger protein 140

Regulation collected from pathway and interaction resources:
1. Transcription factors without a cited paper, each regulates transcription of ZNF140: STAT1 [JASPAR, KEGG, PAZAR, DoRothEA confidence A]

Intercellular roles and location: intracellular